Text mining of the figure suggests these Homo sapiens genes: IGF1, IGF1R, IRS1, ALK, MTOR

Caption: Ang II increases ROS in skeletal muscle via AT1R and NADPH oxidase dependent mechanisms. Increased ROS activates caspase-3 and the NF-κB pathway, which result in activation of the UPS and protein degradation. Ang II also suppresses IGF-1 signaling via serine phosphorylation of IRS-1 and PI3K, resulting in decreased protein synthesis. Local production of IGF-1 is decreased by Ang II and protein synthesis is attenuated. Systemic Ang II increase causes elevation of TNF-α, IL-6, SAA, glucocorticoid and myostatin. TNF-α induces protein degradation via activation of the NF-κB pathway. IL-6 and SAA synergistically activate SOCS-3, and prevent IGF-1 signaling. GR competitively prevents IRS-1 and PI3K association. Myostatin inhibits Akt phosphorylation, which results in decreased protein synthesis and increased protein degradation.
Paper: Molecular mechanisms and signaling pathways of angiotensin II-induced muscle wasting: potential therapeutic targets for cardiac cachexia. Tadashi Yoshida, et al. Int J Biochem Cell Biol. ;45(10):2322-2332. PMC3759646, F1
Pathway figure: Molecular mechanisms and signaling pathways of angiotensin II-induced muscle wasting: potential therapeutic targets for cardiac cachexia
